N(1)-acetylpolyamine oxidase
Rhea reaction RHEA:25800

Enzyme classification: EC 1.5.3.13, N(1)-acetylpolyamine oxidase; EC 1.5.3.17, non-specific polyamine oxidase
Equation: N(1)-acetylspermine + O2 + H2O = 3-acetamidopropanal + spermidine + H2O2
Left side:
- N(1)-acetylspermine [N1-acetylsperminium(3+)]: CHEBI:58101; formula C12H31N4O, charge 3; SMILES CC(=O)NCCC[NH2+]CCCC[NH2+]CCC[NH3+]
- O2 [dioxygen]: CHEBI:15379; formula O2, charge 0; SMILES O=O
- H2O [water]: CHEBI:15377; formula H2O, charge 0; SMILES O
Right side:
- 3-acetamidopropanal: CHEBI:30322; formula C5H9NO2, charge 0; SMILES CC(=O)NCCC=O
- spermidine [spermidine(3+)]: CHEBI:57834; formula C7H22N3, charge 3; SMILES [NH3+]CCCC[NH2+]CCC[NH3+]
- H2O2 [hydrogen peroxide]: CHEBI:16240; formula H2O2, charge 0; SMILES OO
Reaction SMILES (left to right): CC(=O)NCCC[NH2+]CCCC[NH2+]CCC[NH3+].O=O.[H]O[H]>>[H]C(=O)CCNC(C)=O.[NH3+]CCCC[NH2+]CCC[NH3+].[H]OO[H]
Status: approved, chemically balanced.
Gene Ontology function: GO:0052903 N(1)-acetylpolyamine oxidase activity
Cross-references: Reactome R-HSA-141351.3; MetaCyc RXN-12090; KEGG R03899

Enzymes curated in Swiss-Prot (11 proteins, 6 organisms):
- Arabidopsis thaliana (Mouse-ear cress): PAO1, Polyamine oxidase 1 (Q9FNA2; experimental; PMID:16778015); PAO3, Polyamine oxidase 3 (Q9LYT1; experimental; PMID:18583528); PAO2, Polyamine oxidase 2 (Q9SKX5; experimental; PMID:21081665); PAO5, Probable polyamine oxidase 5 (Q9SU79; experimental; PMID:24550437)
- Homo sapiens (Human): PAOX, Peroxisomal N(1)-acetyl-spermine/spermidine oxidase (Q6QHF9; experimental; PMID:12477380)
- Mus musculus (Mouse): Paox, Peroxisomal N(1)-acetyl-spermine/spermidine oxidase (Q8C0L6; experimental; PMID:12660232, PMID:28029774)
- Oryza sativa subsp. japonica (Rice): PAO7, Polyamine oxidase 7 (Q0J290; experimental; PMID:24634478); PAO1, Polyamine oxidase 1 (Q5NAI7; experimental; PMID:24105034); PAO3, Polyamine oxidase 3 (Q7X809; experimental; PMID:21796433)
- Saccharomyces cerevisiae (strain ATCC 204508 / S288c) (Baker's yeast): FMS1, Polyamine oxidase FMS1 (P50264; experimental; PMID:12670477)
- Bos taurus (Bovine): PAOX, Peroxisomal N(1)-acetyl-spermine/spermidine oxidase (Q865R1; by similarity)

Literature: PMID:12670477, PMID:1567380, PMID:12660232, PMID:16778015, PMID:12477380, PMID:18583528, PMID:15843025
